EC 5.4.99.63: ethylmalonyl-CoA mutase

Reaction catalysed:
- (2R)-ethylmalonyl-CoA = (2S)-methylsuccinyl-CoA
Comments:
- The enzyme, characterized from the bacterium Rhodobacter sphaeroides, is involved in the ethylmalonyl-CoA pathway for acetyl-CoA assimilation.
Class: Isomerases (EC 5.-.-.-) > Intramolecular transferases (EC 5.4.-.-) > Transferring other groups (EC 5.4.99.-)
Rhea reactions: (2R)-ethylmalonyl-CoA = (2S)-methylsuccinyl-CoA (RHEA:45576)
Cofactors recorded on its proteins: adenosylcob(III)alamin (2)

Swiss-Prot proteins (2 in 2 organisms):
- Cereibacter sphaeroides (strain ATCC 17023 / DSM 158 / JCM 6121 / CCUG 31486 / LMG 2827 / NBRC 12203 / NCIMB 8253 / ATH 2.4.1.) (Rhodobacter sphaeroides): ecm (Q3IZ90)
- Methylorubrum extorquens (strain ATCC 14718 / DSM 1338 / JCM 2805 / NCIMB 9133 / AM1) (Methylobacterium extorquens): ecm (Q49115)
